Trehalose biosynthesis in Zea mays (Maize)

Class: Glycan biosynthesis

Member: Trehalose 6-phosphate phosphatase RA3, gene RA3, UniProt Q1W5S8, EC 3.1.3.12
  alpha,alpha-trehalose 6-phosphate + H2O = alpha,alpha-trehalose + phosphate [RHEA:23420] PMID:16688177
  Cofactors: a divalent metal cation
  Function: Removes the phosphate from trehalose 6-phosphate to produce free trehalose. Is specific for trehalose 6-phosphate. Does not possess activity toward glucose, sucrose or fructose 6-phosphates. Regulates inflorescence branching. Required to establish the correct identity and determinacy of axillary meristems in both male and female inflorescences. May act through a sugar signal that moves into axillary meristems. Acts upstream of RA1. May have a transcriptional regulatory function.
  Evidence for the pathway: curator inference
